EC 1.13.11.90: [1-hydroxy-2-(trimethylamino)ethyl]phosphonate dioxygenase (glycine-betaine-forming)

Reaction catalysed:
- [(1R)-1-hydroxy-2-(trimethylamino)ethyl]phosphonate + O2 = glycine betaine + phosphate + 2 H(+)
Comments:
- Requires Fe(2+).
- This bacterial enzyme is involved in a degradation pathway for [(2-trimethylamino)ethyl]phosphonate.
Class: Oxidoreductases (EC 1.-.-.-) > Acting on single donors with incorporation of molecular oxygen (oxygenases). The oxygen incorporated need not be derived from O2 (EC 1.13.-.-) > With incorporation of two atoms of oxygen (EC 1.13.11.-)
Rhea reactions: [(1R)-1-hydroxy-2-(trimethylamino)ethyl]phosphonate + O2 = glycine betaine + phosphate + 2 H(+) (RHEA:63192)
Cofactors recorded on its proteins: Fe cation (1)

Swiss-Prot proteins (1 in 1 organisms):
- Leisingera caerulea (Phaeobacter caeruleus): tmpB (A0A4V8H040)
